Organism: Rhizobium etli (strain ATCC 51251 / DSM 11541 / JCM 21823 / NBRC 15573 / CFN 42)

Sub-pathway: pyridoxal 5'-phosphate from pyridoxamine 5'-phosphate
Step 1 of 1: Pyridoxine/pyridoxamine 5'-phosphate oxidase, gene pdxH (RHE_CH00941), UniProt Q2KBN4, EC 1.4.3.5
  pyridoxamine 5'-phosphate + O2 + H2O = pyridoxal 5'-phosphate + H2O2 + NH4(+) [RHEA:15817]
  pyridoxine 5'-phosphate + O2 = pyridoxal 5'-phosphate + H2O2 [RHEA:15149]
  Cofactors: FMN
  Function: Catalyzes the oxidation of either pyridoxine 5'-phosphate (PNP) or pyridoxamine 5'-phosphate (PMP) into pyridoxal 5'-phosphate (PLP).
  Evidence for the pathway: by sequence model

Sub-pathway: pyridoxal 5'-phosphate from pyridoxine 5'-phosphate
Step 1 of 1: Pyridoxine/pyridoxamine 5'-phosphate oxidase, gene pdxH (RHE_CH00941), UniProt Q2KBN4, EC 1.4.3.5
  pyridoxamine 5'-phosphate + O2 + H2O = pyridoxal 5'-phosphate + H2O2 + NH4(+) [RHEA:15817]
  pyridoxine 5'-phosphate + O2 = pyridoxal 5'-phosphate + H2O2 [RHEA:15149]
  Cofactors: FMN
  Evidence for the pathway: by sequence model

Pathway: pyridoxal 5'-phosphate salvage (cofactor metabolism) in Rhizobium etli (strain ATCC 51251 / DSM 11541 / JCM 21823 / NBRC 15573 / CFN 42).
